A KEGG ortholog group

Pathways
- Motor proteins (map04814)

Functional classification
- KEGG Orthology (KO) > Brite Hierarchies > Protein families: genetic information processing > Chromosome and associated proteins
- KEGG Orthology (KO) > Brite Hierarchies > Protein families: signaling and cellular processes > Cytoskeleton proteins
- Chromosome and associated proteins > Eukaryotic type > Centrosome formation proteins > Microtubules and associated factors > Other tubulins
- Cytoskeleton proteins > Eukaryotic cytoskeleton proteins > Microtubules > Tubulins

This ortholog is tubulin epsilon.
KEGG ortholog K10391
Symbol: TUBE

Genes in model organisms
- Homo sapiens (human): TUBE1
- Mus musculus (house mouse): Tube1
- Rattus norvegicus (rat): Tube1
- Danio rerio (zebrafish): tube1

Cross-references
- GO: 0005874

References
- Chang P and Stearns T. Delta-tubulin and epsilon-tubulin: two new human centrosomal tubulins reveal new aspects of centrosome structure and function. Nat Cell Biol 2:30-5 (2000) doi:10.1038/71350
